chlorthalidone
Type: synthetic organic, approved drug

Targets:
- carbonic anhydrase 1 [CA1] (inhibitor, inhibition; pKi 6.5; human)
- carbonic anhydrase 12 [CA12] (inhibitor, inhibition; pKi 8.4; human; PMID 19119014)
- carbonic anhydrase 14 [CA14] (inhibitor, inhibition; pKi 5.4; human; PMID 19119014)
- carbonic anhydrase 4 [CA4] (inhibitor, inhibition; pKi 6.7; human; PMID 19119014)
- carbonic anhydrase 7 [CA7] (inhibitor, inhibition; pKi 8.6; human; PMID 19119014)
- N-Acylphosphatidylethanolamine-phospholipase D [NAPEPLD] (allosteric modulator, binding; pKd 6.2; human; PMID 39999832)